Regulon: NadQ regulon
Species: Rhizobium leguminosarum bv. viciae 3841
Database: RegPrecise 3
Biological process: NAD biosynthesis
Regulator family: NadQ
Regulator locus tag: pRL110618
Regulog: NadQ - Rhizobiales
Regulator type: Transcription factor
Regulation mode: repressor
Size: 3 genes in 1 operons
Method: comparative genomics reconstruction; positions are relative to the first gene's start codon

Regulated operons:
Operon nadA-nadB-nadC
  Sites: ATATGCTCACGGTGAGAATAT at -68 (score 5.6); ATATGCTCAAACAGAGCATAA at -34 (score 6.2)
  nadA (pRL110617): Quinolinate synthetase (EC 4.1.99.-)
  nadB (pRL110616): L-aspartate oxidase (EC 1.4.3.16)
  nadC (pRL110615): Quinolinate phosphoribosyltransferase [decarboxylating] (EC 2.4.2.19)
